Organism: Methylobacterium radiotolerans (strain ATCC 27329 / DSM 1819 / JCM 2831 / NBRC 15690 / NCIMB 10815 / 0-1)

Member: UDP-3-O-acylglucosamine N-acyltransferase, gene lpxD (Mrad2831_3438), UniProt B1LTP6, EC 2.3.1.191
  a UDP-3-O-[(3R)-3-hydroxyacyl]-alpha-D-glucosamine + a (3R)-hydroxyacyl-[ACP] = a UDP-2-N,3-O-bis[(3R)-3-hydroxyacyl]-alpha-D-glucosamine + holo-[ACP] + H(+) [RHEA:53836]
  Evidence for the pathway: by sequence model

Pathway: LPS lipid A biosynthesis (bacterial outer membrane biogenesis) in Methylobacterium radiotolerans (strain ATCC 27329 / DSM 1819 / JCM 2831 / NBRC 15690 / NCIMB 10815 / 0-1).
